A compound

Reactions
  this compound + Oxygen <=> 2-[(3S,4R,5R)-3,4,5,6-Tetrahydroxy-2-oxohexylidene]amine + Hydrogen peroxide (R13024, EC 1.5.3.25)
  this compound + Oxygen + H2O <=> D-Glucosone + Amine + Hydrogen peroxide (R13026, EC 1.5.3.25)
  this compound + Oxygen + H2O <=> (1-Deoxy-D-fructos-1-yl)amine + Aldehyde + Hydrogen peroxide (R13027, EC 1.5.3.26)

This compound is N-(1-Deoxy-D-fructos-1-yl)amine.
KEGG compound C22523
